ymcE-gnsA
Escherichia coli K-12 MG1655, RegulonDB 14.5

Location: 1051847-1052240, forward strand
Promoter sequences: the transcription start is the capital letter

Genes in order:
1. ymcE (b0991): protein YmcE
2. gnsA (b4517): putative phosphatidylethanolamine synthesis regulator GnsA

Transcription units:
- ymcE, gnsA. Weak evidence.
- gnsA, from promoter gnsAp1 (sigma54), start -63 from gnsA, sequence ataacctgttgattattgaatctttcggggagatggcttataacatttcttacctgaccaGggtaccgggaaccaacacct. Weak evidence, PMID 30536863.
- gnsA, from promoter gnsAp2 (sigma70), start -68 from gnsA, sequence aagcgataacctgttgattattgaatctttcggggagatggcttataacatttcttacctGaccagggtaccgggaaccaa. Weak evidence, PMID 30536863.
